Possible Homo sapiens genes, matched automatically to the figure's text: VIT, HLA-DRB1, MTHFR

Caption: Homocysteine (Hcy) metabolic pathway. Folate and vitamin B12 are cofactors in the one carbon metabolism, during which they promote the remethylation of homocysteine. Vitamin B12 and folate deficiency inhibits the metabolism from Hcy to methionine, and causes hyperhomocysteinemia (HHCy). Vitamin B6 deficiency also inhibits the conversion of Hcy to cystathionine and causes hyperhomocysteinemia. SAM: S-adenosylmethionine; SAH: S-adenosylhomocysteine; Hcy: homocysteine; Vit B6: vitamin B6, Vit B12: vitamin B12; THF: tetrahydrofolate; 5-Methyl THF: 5-methyltetrahydrofolate; MTHFR: 5, 10-methylenetetrahydrofolate reductase; MS: methionine synthase.
Paper: Influences of Folate Supplementation on Homocysteine and Cognition in Patients with Folate Deficiency and Cognitive Impairment. Yuka Hama, et al. Nutrients. 2020 Oct;12(10):3138. PMC7602498, F1
Pathway figure: Homocysteine (Hcy) metabolic pathway
